Caption: DNA end resection is required for repair of complex DSBs. Low LET irradiation generates simple DSBs, which are repaired by NHEJ in G1 and by NHEJ or HR in S/G2. High LET irradiation generates complex DSBs. Complex DSBs are resected in all cell cycle phases by Exo1/CtIP/Mre11 to generate stretches of ssDNA that are bound by RPA. It is still unknown which DSB repair pathway repairs complex DSBs in G1.
Paper: Complex DSBs: A need for resection . Anthony J Davis, et al. Cell Cycle. 2014 Dec 15;13(24):3796-3797. PMC4612297, F1
Pathway figure: DNA end resection is required for repair of complex DSBs
